One subsystem of Escherichia_coli_MG1655_HMOs (BioModels MODEL2405300001), a genome-scale metabolic model of Escherichia coli: 6 reactions and 8 genes.
The model assigns no subsystems; reactions are grouped by the KEGG pathway of their KEGG reaction, so a group may be only a fragment of its pathway.

reaction | equation | compartment | EC | gene rule | PMID
D-alanine-D-alanine ligase (reversible) | 2 D-Alanine + ATP <-> ADP + D-Alanyl-D-alanine + H+ + Phosphate | cytosol | 6.3.2.4 | NP_414634.1 or NP_414635.1 or NP_414915.1 | -
UDP-N-acetylglucosamine 1-carboxyvinyltransferase | Phosphoenolpyruvate + UDP-N-acetyl-D-glucosamine -> Phosphate + UDP-N-acetyl-3-O-(1-carboxyvinyl)-D-glucosamine | cytosol | 2.5.1.7 | NP_417656.1 | -
UDP-N-acetylenolpyruvoylglucosamine reductase | H+ + Nicotinamide adenine dinucleotide phosphate - reduced + UDP-N-acetyl-3-O-(1-carboxyvinyl)-D-glucosamine -> Nicotinamide adenine dinucleotide phosphate + UDP-N-acetylmuramate | cytosol | 1.3.1.98 | NP_418403.1 | -
UDP-N-acetylmuramoyl-L-alanine synthetase | L-Alanine + ATP + UDP-N-acetylmuramate -> ADP + H+ + Phosphate + UDP-N-acetylmuramoyl-L-alanine | cytosol | 6.3.2.8 | NP_414633.1 | -
UDP-N-acetylmuramoyl-L-alanyl-D-glutamate synthetase | ATP + D-Glutamate + UDP-N-acetylmuramoyl-L-alanine -> ADP + H+ + Phosphate + UDP-N-acetylmuramoyl-L-alanyl-D-glutamate | cytosol | 6.3.2.9 | NP_414630.1 | -
UDP-N-acetylglucosamine-N-acetylmuramyl-(pentapeptide)pyrophosphoryl-undecaprenol N-acetylglucosamine transferase | UDP-N-acetyl-D-glucosamine + Undecaprenyl-diphospho-N-acetylmuramoyl-L-alanyl-D-glutamyl-meso-2,6-diaminopimeloyl-D-alanyl-D-alanine -> H+ + Undecaprenyl-diphospho-N-acetylmuramoyl-(N-acetylglucosamine)-L-ala-D-glu-meso-2,6-diaminopimeloyl-D-ala-D-ala + UDP | cytosol | 2.4.1.227 | NP_414632.1 | -

Subsystem: Peptidoglycan biosynthesis